Reaction: anthranilyl-CoA,NADH:oxygen oxidoreductase (de-aromatizing)
KEGG reaction R03998

## Equation
Anthraniloyl-CoA + Oxygen + 2 NADH + 2 H+ <=> 2-Amino-5-oxocyclohex-1-enecarbonyl-CoA + H2O + 2 NAD+

## Compounds
* H2O (C00001, H2O)
* NAD+ (C00003, C21H28N7O14P2)
* NADH (C00004, C21H29N7O14P2)
* Oxygen (C00007, O2)
* H+ (C00080, H)
* Anthraniloyl-CoA (C02247, C28H41N8O17P3S)
* 2-Amino-5-oxocyclohex-1-enecarbonyl-CoA (C05165, C28H43N8O18P3S)

## Substrate-product pairs
* NAD+ / NADH (RC00001)
* Anthraniloyl-CoA / 2-Amino-5-oxocyclohex-1-enecarbonyl-CoA (RC00244)

## Pathways
* Aminobenzoate degradation (map00627)
* Microbial metabolism in diverse environments (map01120)

## Enzymes
* anthraniloyl-CoA monooxygenase (EC 1.14.13.40)

## Orthologs
* anthraniloyl-CoA monooxygenase (K09461)

## Comment
* NADPH (see R03999)

## Cross-references
* RHEA: 16000
